Chlorophyll biosynthesis in Methylibium petroleiphilum (strain ATCC BAA-1232 / LMG 22953 / PM1)

Class: Porphyrin-containing compound metabolism

Member: Glutamyl-tRNA reductase, gene hemA (Mpe_A0524), UniProt A2SD47, EC 1.2.1.70
  (S)-4-amino-5-oxopentanoate + tRNA(Glu) + NADP(+) = L-glutamyl-tRNA(Glu) + NADPH + H(+) [RHEA:12344]
  Evidence for the pathway: by sequence model
Member: Glutamate-1-semialdehyde 2,1-aminomutase, gene hemL (Mpe_A3193), UniProt A2SKQ7, EC 5.4.3.8
  (S)-4-amino-5-oxopentanoate = 5-aminolevulinate [RHEA:14265]
  Cofactors: pyridoxal 5'-phosphate
  Location: Cytoplasm
  Evidence for the pathway: by sequence model
